Caption: The protein C pathway: modulation of thrombin generation and cell signaling. APC, activated protein C; EPCR, endothelial protein C receptor; PAI-1, plasminogen activator inhibitor 1; PAR, protease-activated receptor; Rac, ras-related protein; Rho, ras-homolog; S-1 P-1; sphingosine 1 phosphate 1-receptor.
Paper: New insights into the protein C pathway: potential implications for the biological activities of drotrecogin alfa (activated). William L Macias, et al. Crit Care. 2005;9(Suppl 4):S38-S45. PMC3226161, F1
Pathway figure: The protein C pathway: modulation of thrombin generation and cell signaling
